Activated NOTCH1 Transmits Signal to the Nucleus

Organism: Homo sapiens
Source: Reactome R-HSA-2122948; GO: Notch signaling pathway (GO:0007219)

Part of: Signaling by NOTCH1

Mature NOTCH1 heterodimer on the cell surface is activated by one of its ligands: DLL1 (Cordle et al. 2008, Jarriault et al. 1998), DLL4 (Benedito et al. 2009), JAG1 (Li et al. 1998, Benedito et al. 2009) or JAG2 (Luo et al. 1997, Shimizu et al. 2000), expressed in trans on a neighboring cell. Thus, a ligand-expressing cell is a signal-sending cell, while the NOTCH1 expressing cell is a signal-receiving cell. If NOTCH1 has undergone Fringe modification in the Golgi, it is preferentially activated by Delta ligands (Yang et al. 2005), DLL1 and DLL4.
Upon binding to NOTCH1 on a neighboring cell, NOTCH ligands are ubiquitinated by Mindbomb (MIB1 and MIB2) and/or Neuralized (NEURL and NEURL1B) E3 ubiquitin ligases and endocytosed (Koo et al. 2007, Koo et al. 2005, Itoh et al. 2003, Lai et al. 2001, Koutelou et al. 2008, Song et al. 2006). Endocytosis of ubiquitinated ligands is thought to mechanically stretch the bound NOTCH1 receptor, exposing a cleavage site S2 that is recognized by ADAM10 and/or ADAM17 metalloprotease (van Tetering et al. 2009, Brou et al. 2000, Hartmann et al. 2002, Pan et al. 1997). S2 cleavage of NOTCH1 produces the NEXT1 fragment which is further cleaved at an S3 cleavage site by the gamma-secretase complex, resulting in release of the NOTCH1 intracellular domain (NICD1) into the cytosol (de Strooper et al. 1999, Schroeter et al. 1998, Huppert et al. 2000). NICD1 produced by activation of NOTCH1 in response to in trans presented Delta and Jagged ligands (DLL/JAG) traffics to the nucleus where it acts as a transcription regulator.
NOTCH1 signaling can also be activated by ligands other than DLL1, DLL4, JAG1 and JAG2. CNTN1 (Contactin-1), transiently expressed during central and peripheral nervous system development, activates NOTCH1 and NOTCH2 in trans, promoting oligodendrocyte maturation and myelination (Hu et al. 2003). DNER (Delta and Notch-like epidermal growth factor-related receptor) is a transmembrane protein specifically expressed in dendrites and cell bodies of postmitotic neurons. Activation of NOTCH1 by DNER in trans may play an important role in development of the central nervous system by influencing differentiation of astrocytes (Eiraku et al. 2005). Activation of NOTCH1 by both CNTN1 and DNER is Deltex (DTX)-dependent and results in gamma-secretase mediated release of NICD1. Three members of the Deltex protein family: DTX1, DTX2 and DTX4 possess a domain involved in binding cdc10/ankyrin repeats of NOTCH. DTX proteins are considered as positive regulators of NOTCH signaling, although the exact mechanism has not been elucidated (Matsuno et al. 1998, Kishi et al. 2001).In addition, DTX can mediate downregulation of NOTCH signaling by recruiting non-visual beta-arrestins to NOTCH (Mukherjee et al. 2005), thereby trigerring NOTCH ubiquitination. DTX proteins are negatively regulated by ITCH (AIP4) ubiquitin ligase (Chastagner et al. 2006).
NOTCH1 signaling in the signal-receiving cell can be turned off in cis by expression of NOTCH ligands DLL/JAG (Cordle et al. 2008, Sprinzak et al. 2010), as well as DLK1 (Baladron et al. 2005, Bray et al. 2008). Formation of NOTCH1:ligand complexes in cis prevents interaction of NOTCH1 with ligands expressed in trans, resulting in the inhibition of NOTCH signaling. In the signal-sending cell, NOTCH signaling can be negatively regulated by the protein NUMB, which is asymmetrically distributed during cell division (Rhyu et al. 1994). NUMB recruits ITCH ubiquitin ligase to NOTCH1 and promotes sorting of NOTCH1 through late endosomes for degradation (McGill et al. 2009, Chastagner et al. 2008).
References, PMID: 10882063, 9244301, 9819428, 9315665, 19726682, 18043734, 18296446, 10206645, 18237417, 17003037, 20418862, 17028573, 19567869, 8313469, 15965470, 11740940, 18077452, 11006133, 9620803, 10879540, 12354787, 9590294, 18628966, 11226752, 9462510, 12530964, 16284625, 14567914, 19524514, 15652348, 15574878, 15824097

Steps, following the curated links (steps without a link are placed after those that make their inputs):

Step 1: NOTCH1 binds JAG1
NOTCH1 is activated by JAG1 ligand expressed on a neighboring cell. Based on mouse studies, activation of NOTCH1 by JAG1 may be important in angiogenesis (Benedito et al. 2009). In addition, human JAG1 was shown to inhibit granulocytic differentiation of 32D mouse myeloid progenitors expressing Notch1 (Li et al. 1998).
NTM-NEC 1 heterodimer + JAG1 -> JAG1:NOTCH1
Compartment: plasma membrane
Where:
  NTM-NEC 1 heterodimer = complex of NOTCH1 Extracellular fragment (NECD1) {O-fucosyl-L-threonine at 73, O-fucosyl-L-threonine at 116, O-fucosyl-L-threonine at 194, O-fucosyl-L-threonine at 232, O-fucosyl-L-threonine at 311, O-fucosyl-L-threonine at 349, O-fucosyl-L-threonine at 466, O-fucosyl-L-threonine at 617, O-fucosyl-L-threonine at 692, O-fucosyl-L-threonine at 767, O-fucosyl-L-threonine at 805, O-fucosyl-L-serine at 883, O-fucosyl-L-serine at 921, O-fucosyl-L-threonine at 997, O-fucosyl-L-threonine at 1035, O-fucosyl-L-threonine at 1159, O-fucosyl-L-threonine at 1197, O-fucosyl-L-threonine at 1243, O-fucosyl-L-threonine at 1321, O-fucosyl-L-threonine at 1362, O-fucosyl-L-threonine at 1402, O-glucosyl-L-serine at 65, O-glucosyl-L-serine at 146, O-glucosyl-L-serine at 378, O-glucosyl-L-serine at 458, O-glucosyl-L-serine at 496, O-glucosyl-L-serine at 534, O-glucosyl-L-serine at 609, O-glucosyl-L-serine at 647, O-glucosyl-L-serine at 722, O-glucosyl-L-serine at 759, O-glucosyl-L-serine at 797, O-glucosyl-L-serine at 951, O-glucosyl-L-serine at 1027, O-glucosyl-L-serine at 1065, O-glucosyl-L-serine at 1189, O-glucosyl-L-serine at 1273}, NOTCH1(1665-2555)
  JAG1:NOTCH1 = complex of NTM-NEC 1 heterodimer, JAG1
References, PMID: 9462510, 19524514
Follows, from another pathway: Mature NOTCH heterodimer traffics to the plasma membrane (in Pre-NOTCH Processing in Golgi)
Leads to: step 5

Step 2: NOTCH1 binds DLL4
NOTCH1 is activated by DLL4 ligand expressed on a neighboring cell. The interaction of NOTCH1 and DLL4 is enhanced when NOTCH1 is glycosylated by fringe-enzymes. Based on mouse studies, activation of NOTCH1 by DLL4 may be important in angiogenesis (Benedito et al. 2009). DLL4 may also be involved in T-cell development. Mouse Dll4 is expressed on thymic epithelial cells and its interaction with Notch1 expressed on hematopoietic progenitors is necessary for T-cell lineage commitment (Koch et al. 2008, Hozumi et al. 2008).
DLL4 + NOTCH1/Fringe-modified NOTCH1 -> DLL4:NOTCH1
Compartment: plasma membrane
Where:
  NOTCH1/Fringe-modified NOTCH1 = any of NTM-NEC 1 heterodimer, Fringe-modified NOTCH1
  Fringe-modified NOTCH1 = complex of NOTCH1(1665-2555), FRINGE-modified NOTCH1 Extracellular Fragment (NECD1)
  FRINGE-modified NOTCH1 Extracellular Fragment (NECD1): with O-fucosyl-L-threonine at 73, O-fucosyl-L-threonine at 116, O-fucosyl-L-threonine at 232, O-fucosyl-L-threonine at 311, O-fucosyl-L-threonine at 349, O-fucosyl-L-threonine at 466, O-fucosyl-L-threonine at 617, O-fucosyl-L-threonine at 692, O-fucosyl-L-threonine at 767, O-fucosyl-L-threonine at 805, O-fucosyl-L-serine at 883, O-fucosyl-L-serine at 921, O-fucosyl-L-threonine at 997, O-fucosyl-L-threonine at 1035, O-fucosyl-L-threonine at 1159, O-fucosyl-L-threonine at 1197, O-fucosyl-L-threonine at 1243, O-fucosyl-L-threonine at 1362, O-fucosyl-L-threonine at 1402, O-glucosyl-L-serine at 146, O-glucosyl-L-serine at 378, O-glucosyl-L-serine at 458, O-glucosyl-L-serine at 496, O-glucosyl-L-serine at 534, O-glucosyl-L-serine at 609, O-glucosyl-L-serine at 647, O-glucosyl-L-serine at 722, O-glucosyl-L-serine at 759, O-glucosyl-L-serine at 797, O-glucosyl-L-serine at 1027, O-glucosyl-L-serine at 1065, O-glucosyl-L-serine at 1189, O-glucosyl-L-serine at 1273, O-fucosyl-L-threonine
  DLL4:NOTCH1 = complex of DLL4, NOTCH1/Fringe-modified NOTCH1
References, PMID: 18824585, 19524514, 18824583
Follows, from another pathway: Mature NOTCH heterodimer traffics to the plasma membrane (in Pre-NOTCH Processing in Golgi); Transport of fringe-modified NOTCH to plasma membrane (in Pre-NOTCH Processing in Golgi)
Leads to: step 5

Step 3: NOTCH1 binds DLL1
The NOTCH1 receptor is activated by binding Delta-like 1 ligand (DLL1), presented on the plasma membrane of a neighboring cell (Jarriault et al. 1998). EGF repeat 12 (EGF12) in the extracellular domain of NOTCH1 appears to be particularly important for interaction of NOTCH1 with DLL1 (Cordle et al. 2008). The affinity of NOTCH1 for DLL1 is increased when NOTCH1 is glycosylated by fringe enzymes (Yang et al 2005).
NOTCH1/Fringe-modified NOTCH1 + DLL1 -> DLL1:NOTCH1
Compartment: plasma membrane
Where:
  DLL1:NOTCH1 = complex of NOTCH1/Fringe-modified NOTCH1, DLL1
References, PMID: 18296446, 9819428, 15574878
Follows, from another pathway: Mature NOTCH heterodimer traffics to the plasma membrane (in Pre-NOTCH Processing in Golgi); Transport of fringe-modified NOTCH to plasma membrane (in Pre-NOTCH Processing in Golgi)
Leads to: step 5

Step 4: NOTCH1 binds JAG2
NOTCH1 is activated by JAG2 ligand expressed on a neighboring cell. When the mouse myoblast cell line C2C12 expressing exogenous human NOTCH1 is grown with NIH3T3 cells expressing exogenous human JAG2, myogenic differentiation is inhibited and a NOTCH1 polypeptide that corresponds to the NOTCH intracellular domain appears (Luo et al. 1997).
JAG2 + NTM-NEC 1 heterodimer -> JAG2:NOTCH1
Compartment: plasma membrane
Where:
  JAG2:NOTCH1 = complex of JAG2, NTM-NEC 1 heterodimer
References, PMID: 11006133, 9315665
Follows, from another pathway: Mature NOTCH heterodimer traffics to the plasma membrane (in Pre-NOTCH Processing in Golgi)
Leads to: step 5

Step 5: Ubiquitination of DLL/JAG ligands upon binding to NOTCH1
NOTCH ligands DLL1, DLL4, JAG1 and JAG2 undergo ubiquitination and endocytosis after binding NOTCH1 in trans. In Drosophila, ubiquitination of Delta and Serrate ligands is performed by either Mindbomb or Neuralized ubiquitin ligase. In mammals, there are two Mindbomb homologues, MIB1 and MIB2 and two Neuralized homologues, NEURL (also known as NEUR1) and NEURL1B (also known as NEUR2). Although both Mib1 and Mib2 ubiquitinate Delta (Koo et al. 2005), only Mib1 was shown to be essential for normal development in mice, with Mib1 deficient mice exhibiting typical Notch deficiency phenotypes (Koo et al. 2007). This could be due to different expression patterns of Mib1 and Mib2. While Mib1 is abundantly expressed in embryos and adult tissues, Mib2 expression is limited to adult tissues only (Koo et al. 2005). Mouse Neurl was directly shown to ubiquitinate Jag1 but not other Notch ligands in vitro. N-terminal myristoylation targets Neurl to the plasma membrane and this is a prerequisite for Jag1 internalization (Koutelou et al. 2008). Mouse Neurl1b was shown to directly bind and ubiquitinate recombinant Xenopus Delta and to cooperate with Mib1 in Delta endocytosis (Song et al. 2006). Ubiquitination of NOTCH ligands by MIB and NEURL ubiquitin ligases triggers ligand endocytosis. Drosophila Neuralized needs to interact with membrane phosphoinositides through its phosphoinositide-binding motif to trigger endocytosis of ubiquitinated Delta (Skwarek et al. 2007). Endocytosis of ubiquitinated Notch ligands is thought to mechanically stretch the ligand-bound Notch receptor, exposing the S2 cleavage site and resulting in Notch receptor cleavage by ADAM10 and/or ADAM17 metalloproteases (Itoh et al. 2003).
ubiquitin [cytosol] + NOTCH1:DSL [plasma membrane] -> NOTCH1:Ub-DSL [plasma membrane]
Catalysed by: MIB/NEURL [cytosol], ubiquitin-protein transferase activity (EC 6.3.2.19)
Where:
  ubiquitin = any of RPS27A(1-76), UBA52(1-76), UBB(1-76), UBB(77-152), UBB(153-228), UBC(1-76), UBC(77-152), UBC(153-228), UBC(229-304), UBC(305-380), UBC(381-456), UBC(457-532), UBC(533-608), UBC(609-684)
  NOTCH1:DSL = any of DLL1:NOTCH1, DLL4:NOTCH1, JAG1:NOTCH1, JAG2:NOTCH1
  NOTCH1:Ub-DSL = complex of ubiquitin, NOTCH1:DSL
  MIB/NEURL = any of MIB1, MIB2, NEURL (NEURL1), NEURL1B
References, PMID: 18043734, 11740940, 12530964, 18077452, 17003037, 15760269, 15829515, 16093323, 15824097
Leads to: step 6

Step 6: Complex of NOTCH1 with its ligand is cleaved to produce NEXT1
Ligand binding induces a conformational change in NOTCH1, probably through mechanical stretching of NOTCH1 triggered by endocytosis of the ligand attached to the receptor. This conformational change exposes the S2 site in the extracellular region of NOTCH1 and results in cleavage of NOTCH1 by ADAM10 metalloprotease, the mammalian homolog of Kuzbanian (Pan and Rubin, 1997), generating the membrane-anchored NOTCH1 fragment NEXT1.This model is supported by the crystal structure of human NOTCH2 negative regulatory region, showing that NOTCH adopts an autoinhibited conformation where extensive interdomain interactions within the negative regulatory region bury S2. A substantial conformational movement, triggered by ligand binding in trans, is needed to expose S2 (Gordon et al. 2007). After S2 cleavage, the extracellular NOTCH1 portion remains attached to the ligand presented on the plasma membrane of a neighboring cell. ADAM17 is able to perform cleavage at the S2 site in vitro (Brou et al. 2000), but ADAM10 was shown to be necessary in studies done on mouse cell lines deficient in different ADAM enzymes (van Tetering et al. 2009). Adam10 knockout mice die at embryonic day 9.5 with multiple defects in the developing central nervous system, somites and cardiovascular system and exhibit decreased expression of the Notch target Hes5 in the neural tube (Hartmann et al. 2002).
NOTCH1:Ub-DSL -> NOTCH1(1721-2555) + NOTCH1 fragment:Ub-DSL
Compartment: plasma membrane
Catalysed by: ADAM10/17:Zn2+, metallopeptidase activity
Where:
  NOTCH1 fragment:Ub-DSL = complex of NOTCH1 fragment:DSL, ubiquitin
  NOTCH1 fragment:DSL = complex of NOTCH1 fragment, DSL
  NOTCH1 fragment = complex of NOTCH1(1665-1720), NOTCH1 Extracellular fragment (NECD1) {O-fucosyl-L-threonine at 73, O-fucosyl-L-threonine at 116, O-fucosyl-L-threonine at 194, O-fucosyl-L-threonine at 232, O-fucosyl-L-threonine at 311, O-fucosyl-L-threonine at 349, O-fucosyl-L-threonine at 466, O-fucosyl-L-threonine at 617, O-fucosyl-L-threonine at 692, O-fucosyl-L-threonine at 767, O-fucosyl-L-threonine at 805, O-fucosyl-L-serine at 883, O-fucosyl-L-serine at 921, O-fucosyl-L-threonine at 997, O-fucosyl-L-threonine at 1035, O-fucosyl-L-threonine at 1159, O-fucosyl-L-threonine at 1197, O-fucosyl-L-threonine at 1243, O-fucosyl-L-threonine at 1321, O-fucosyl-L-threonine at 1362, O-fucosyl-L-threonine at 1402, O-glucosyl-L-serine at 65, O-glucosyl-L-serine at 146, O-glucosyl-L-serine at 378, O-glucosyl-L-serine at 458, O-glucosyl-L-serine at 496, O-glucosyl-L-serine at 534, O-glucosyl-L-serine at 609, O-glucosyl-L-serine at 647, O-glucosyl-L-serine at 722, O-glucosyl-L-serine at 759, O-glucosyl-L-serine at 797, O-glucosyl-L-serine at 951, O-glucosyl-L-serine at 1027, O-glucosyl-L-serine at 1065, O-glucosyl-L-serine at 1189, O-glucosyl-L-serine at 1273}
  DSL = any of DLL1, DLL4, JAG1, JAG2
  ADAM10/17:Zn2+ = complex of ADAM10/17, Zn2+
  ADAM10/17 = any of ADAM10, ADAM17(215-824)
References, PMID: 10882063, 9244301, 17401372, 12354787, 19726682
Leads to: step 7

Step 7: NEXT1 is cleaved to produce NICD1
NEXT1 fragment of NOTCH1 is further cleaved at S3 by the presenilin-1 (PSEN1) containing gamma-secretase complex, which releases the intracellular domain NICD1 into the cytosol (Schroeter et al. 1998, De Strooper et al. 1999, Huppert et al. 2000, Fortini et al. 2002). PIN1, a prolyl isomerase, was recently found to bind phosphorylated Ser/Thr-Pro motifs in the cytoplasmic domain of NOTCH1 and potentiate NEXT1 cleavage by gamma-secretase. This generates a positive loop in NOTCH1 signaling since PIN1 is a transcriptional target of NICD1 (Rustighi et al. 2009).
NOTCH1(1721-2555) [plasma membrane] -> NOTCH1(1721-1753) [plasma membrane] + NOTCH1(1754-2555) [cytosol]
Catalysed by: gamma-secretase complex [plasma membrane], aspartic-type endopeptidase activity (active unit: PSEN) (EC 3.4.23.-)
Where:
  gamma-secretase complex = complex of NCSTN, APH-1, PSEN, PSENEN
  APH-1 = any of APH1B, APH1A
  PSEN = any of PSEN2, PS1
  PSEN2 = complex of PSEN2(298-448), PSEN2(1-297)
  PS1 = complex of PSEN1(299-467), PSEN1(1-298)
References, PMID: 10206645, 12209127, 9620803, 10879540, 19151708
Leads to: step 8

Step 8: NICD1 traffics to nucleus
Cytosolic NICD1 translocates to the nucleus.
NOTCH1(1754-2555) [cytosol] -> NOTCH1(1754-2555) [nucleoplasm]
References, PMID: 9604939, 9651681
Leads on, in another pathway, to: NICD1 displaces co-repressor complex from RBPJ (CSL) (in NOTCH1 Intracellular Domain Regulates Transcription); NICD1 binds HIF1A (in NOTCH1 Intracellular Domain Regulates Transcription); NICD1 binds the NFE2L2 promoter (in Regulation of NFE2L2 gene expression)

Step 9: DTX binds NOTCH1
Deltex (DTX) protein family in mammals includes four proteins: DTX1, DTX2, DTX3 and DTX4. Human DTX1 interacts with cdc10/ankyrin repeats of the intracellular domain of NOTCH1 and NOTCH2, similar to the interaction of Drosophila deltex and notch proteins (Matsuno et al. 1998). Studies on mouse deltex proteins showed that the N-terminal region of Dtx1, homologous to the Drosophila deltex domain I, is necessary and sufficient to bind the ankyrin repeats of Notch. Besides Dtx1, this Notch-interacting region is conserved in Dtx2 and Dtx4. Dtx3 lacks most of the N-terminal sequence homologous to Drosophila deltex domain I and cannot bind ankyrin repeats of mouse Notch1, while Dtx1, Dtx2 and Dtx4 bind to it strongly. Dtx3 also has a different class of RING finger domain than the other three deltex proteins (Kishi et al. 2001). While deltex colocalizes with Notch at the plasma membrane and in the cytosol, there is no colocalization between NICD and deltex in the nucleus, suggesting that DTX does not mediate NOTCH signaling by direct interaction with nuclear NICD (Matsuno et al. 1998). Recent studies in Drosophila indicate that Deltex, acting as an E3 ubiquitin ligase, may activate ligand independent Notch proteolysis and signaling by shunting Notch into an endocytic pathway that involves HOPS and AP-3 complexes (Wiklin et al. 2008).
NTM-NEC 1 heterodimer [plasma membrane] + DTX [cytosol] -> NOTCH1:DTX [plasma membrane]
Where:
  DTX = any of DTX1, DTX2, DTX4
  NOTCH1:DTX = complex of NTM-NEC 1 heterodimer, DTX
References, PMID: 19000840, 9590294, 11226752
Follows, from another pathway: Mature NOTCH heterodimer traffics to the plasma membrane (in Pre-NOTCH Processing in Golgi)
Leads to: step 12, step 14, step 10

Step 10: DTX recruits beta-arrestin (ARRB) to NOTCH
Formation of a complex involving NOTCH, Deltex (DTX) and non-visual beta-arrestin (ARRB) has not been directly studied in mammalian cells. The mammalian non-visual beta-arrestins ARRB1 and ARRB2 play a major role in desensitization and endocytosis of G-protein-coupled receptors (GPCRs), and their interaction with GPCRs involves N-terminal beta-arrestin sequences that are homologous to the Deltex-binding N-terminus of Drosophila Kurtz (Mukherjee et al. 2005). Shrub, a core component of the ESCRT-III complex, was recently identified as an important modulator of non-visual beta-arrestin-mediated downregulation of Notch in Drosophila (Hori et al. 2011).
NOTCH1:DTX [plasma membrane] + ARRB [cytosol] -> NOTCH1:DTX:ARRB [plasma membrane]
Where:
  ARRB = any of ARRB1, ARRB2
  NOTCH1:DTX:ARRB = complex of NOTCH1:DTX, ARRB
References, PMID: 16284625, 22162134
Leads to: step 11

Step 11: ARRB mediates NOTCH1 ubiquitination
Ubiquitination of NOTCH1 mediated by DTX-recruited beta-arrestins (ARRB) has not been directly studied in mammals. Non-visual beta arrestins ARRB1 and ARRB2 are known to facilitate ubiquitination and downregulation of GPCRs and IGF1R.
NOTCH1:DTX:ARRB [plasma membrane] + ubiquitin [cytosol] -> Ub-NOTCH1:DTX:ARRB [plasma membrane]
Catalysed by: Ubiquitin ligase [cytosol], ubiquitin-protein transferase activity (EC 6.3.2.19)
Where:
  Ub-NOTCH1:DTX:ARRB = complex of NOTCH1:DTX:ARRB, ubiquitin
References, PMID: 16284625

Step 12: Contactin-1 (CNTN1) binds NOTCH1
Contactin-1 (CNTN1) is composed of six Ig domains followed by four FNIII repeats and is anchored to the membrane via a glycosyl-phosphatidylinositol (GPI) tail. It is expressed transiently during CNS and PNS development both as GPI-anchored and soluble forms. CNTN1 is a physiological ligand of NOTCH, shown to bind and activate NOTCH1 and NOTCH2 in trans. The activation of NOTCH signaling by CNTN1 is Deltex (DTX)-dependent and promotes oligodendrocyte maturation and myelination.
NOTCH1:DTX + CNTN1 -> CNTN1:NOTCH1:DTX
Compartment: plasma membrane
Where:
  CNTN1:NOTCH1:DTX = complex of NOTCH1:DTX, CNTN1
References, PMID: 14567914
Leads to: step 13

Step 13: Cleavage of CNTN1:NOTCH1 complex releases NICD1
Binding of NOTCH1 to CNTN1 (contactin-1) is followed by gamma-secretase mediated cleavage of NOTCH1 at the S3 cleavage site and accumulation of NICD1 in the nucleus. Cleavage of NOTCH1 by ADAM10/17 at the S2 cleavage site, which should precede the S3 cleavage by gamma-secretase, has not been studied in the context of NOTCH1 activation by CNTN1. NOTCH activation by CNTN1 is deltex-dependent, but the exact mechanism for action of the NOTCH:DTX complex has not yet been elucidated.
CNTN1:NOTCH1:DTX [plasma membrane] -> NICD1:DTX [cytosol]
Activated by: gamma-secretase complex [plasma membrane]
Where:
  NICD1:DTX = complex of DTX, NOTCH1(1754-2555)
References, PMID: 14567914

Step 14: NOTCH1 binds DNER
DNER is a transmembrane protein specifically expressed in dendrites and cell bodies of postmitotic neurons. DNER has ten extracellular EGF repeats highly homologous to EGF repeats of Notch and Delta proteins, but does not contain a typical DSL domain. DNER binds NOTCH1 and this interaction involves the first and second EGF repeat of DNER. Activation of NOTCH1 signaling by DNER requires the presence of deltex (DTX1, DTX2 and/or DTX4). The interaction of DNER and NOTCH may be playing an important role in the development of the central nervous system by influencing the differentiation of astrocytes, based on mouse studies.
NOTCH1:DTX + DNER -> DNER:NOTCH1:DTX
Compartment: plasma membrane
Where:
  DNER:NOTCH1:DTX = complex of NOTCH1:DTX, DNER
References, PMID: 15965470
Leads to: step 15

Step 15: Cleavage of DNER:NOTCH1 complex releases NICD1
Binding of DNER to NOTCH1 induces gamma-secretase dependent cleavage of NOTCH1 at the S3 cleavage site and releases NOTCH1 intracellular domain into the cytosol. Cleavage of NOTCH1 at the S2 cleavage site by ADAM10/17, which should precede cleavage at the S3 site, has not been studied in the context of DNER-mediated NOTCH1 activation.
DNER:NOTCH1:DTX [plasma membrane] -> NICD1:DTX [cytosol]
Activated by: gamma-secretase complex [plasma membrane]
References, PMID: 15965470

Step 16: NOTCH1 associates with negative regulators NUMB and ITCH
Genetic studies in Drosophila have identified Numb as an inhibitor of Notch signaling during development of the peripheral and central nervous systems as well as muscle cell differentiation. Both Drosophila and mammalian Numb are asymmetrically localized in dividing precursor cells, ensuring that cells adopt distinct cell fates through suppression of Notch signaling in one daughter cell (Rhyu et al. 1994). NUMB recruits E3 ubiquitin ligase ITCH (AIP4) to NOTCH1 and promotes sorting of NOTCH1 through late endosomes for degradation (McGill et al. 2009).
ITCH [cytosol] + NTM-NEC 1 heterodimer [plasma membrane] + NUMB [plasma membrane] -> NOTCH1:NUMB:ITCH [plasma membrane]
Where:
  NOTCH1:NUMB:ITCH = complex of ITCH, NTM-NEC 1 heterodimer, NUMB
References, PMID: 19567869, 8313469
Follows, from another pathway: Mature NOTCH heterodimer traffics to the plasma membrane (in Pre-NOTCH Processing in Golgi); Transport of fringe-modified NOTCH to plasma membrane (in Pre-NOTCH Processing in Golgi)
Leads to: step 17

Step 17: Ubiquitination of NOTCH1 by ITCH in the absence of ligand
ITCH, recruited to NOTCH1 indirectly through association with NUMB, ubiquitinates NOTCH1 and targets it for degradation.
ubiquitin [cytosol] + NOTCH1:NUMB:ITCH [plasma membrane] -> Ub-NOTCH1:NUMB:ITCH [plasma membrane]
Catalysed by: NOTCH1:NUMB:ITCH [plasma membrane], ubiquitin-protein transferase activity (EC 6.3.2.19)
Where:
  Ub-NOTCH1:NUMB:ITCH = complex of ITCH, NUMB, Ub-NOTCH1
  Ub-NOTCH1 = complex of NTM-NEC 1 heterodimer, ubiquitin
References, PMID: 19567869, 18628966

Step 18: ITCH binds DTX
Genetic studies in Drosophila identified deltex as a positive regulator of Notch signaling, while the Drosophila homologue of ITCH (AIP4) was identified as a negative regulator of Notch signaling and named suppressor of deltex. ITCH and DTX1 interact and form a complex, as determined by co-immunoprecipitaion experiments in human embryonic kidney cell line HEK293 in which tagged recombinant human DTX1 and ITCH were expressed. It is not known whether this complex involves other proteins, but its formation is NOTCH-independent. Both DTX1 and ITCH are ubiquitin ligases. DTX1 is a RING-type ubiquitin ligase, while ITCH is a HECT-type ubiquitin ligase. The ubiquitin ligase activity of either protein is not needed for the formation of the DTX1:ITCH complex, and the inactive ITCH mutant co-immunoprecipitates more DTX1 than the wild-type ITCH, implicating the ubiquitin ligase activity of ITCH in DTX1 degradation.
ITCH + DTX -> DTX:ITCH
Compartment: cytosol
Where:
  DTX:ITCH = complex of ITCH, DTX
References, PMID: 17028573
Leads to: step 19

Step 19: ITCH ubiquitinates DTX
ITCH ubiquitinates DTX, targeting it for degradation.
DTX:ITCH + ubiquitin -> Ub-DTX:ITCH
Compartment: cytosol
Catalysed by: DTX:ITCH, ubiquitin-protein transferase activity (EC 6.3.2.19)
Where:
  Ub-DTX:ITCH = complex of ITCH, DTX, ubiquitin
References, PMID: 17028573

Step 20: NOTCH1 binds DLL/JAG ligand in cis
Binding of NOTCH1 to DLL/JAG ligands expressed in the same cells (in cis) blocks NOTCH1 activation by DLL/JAG ligands expressed on neighboring cells (in trans). Cis-inhibiton of NOTCH signaling can amplify small differences in NOTCH and DLL/JAG levels between neighboring cells. These findings are based on studies conducted in Drosophila (Cordle et al. 2008) and in mammalian cell culture where human NOTCH1 and rat Dll1 were used (Sprinzak et al. 2010).
NTM-NEC 1 heterodimer + DSL -> NOTCH1:DLL/JAG
Compartment: plasma membrane
Where:
  NOTCH1:DLL/JAG = complex of NTM-NEC 1 heterodimer, DSL
References, PMID: 18660822, 20418862
Follows, from another pathway: Mature NOTCH heterodimer traffics to the plasma membrane (in Pre-NOTCH Processing in Golgi)

Step 21: NOTCH1 binds DLK1
DLK1 is a Delta-like transmembrane protein with six extracellular EGF repeats and a short intracellular tail. DLK1 is encoded by a paternally imprinted gene and, based on mouse studies, is implicated in many developmental processes, such as adipogenesis, hematopoiesis, differentiation of adrenal gland and other neuroendocrine cells, as well as development of the central nervous system. Mice lacking Dlk1 exhibit growth retardation and obesity. Based on studies done in mice and flies, NOTCH1 and DLK1 interact to form a complex, most likely in cis, which results in the inhibition of NOTCH1 signaling by preventing NOTCH1 interaction with DLL and JAG ligands (Baladron et al. 2005, Bray et al. 2008). Besides its inhibitory role, DLK1 may function as a coactivator for NOTCH receptors. DLK1 possesses a Delta and OSM-11 motif (DOS), which has been found in C. elegans proteins that facilitate Notch activation in trans by DSL family ligands. The mammalian DLK1 can substitute for OSM-11 protein in C. elegans development (Komatsu et al. 2008).
DLK1 + NTM-NEC 1 heterodimer -> NOTCH1:DLK1
Compartment: plasma membrane
Where:
  NOTCH1:DLK1 = complex of DLK1, NTM-NEC 1 heterodimer
References, PMID: 18237417, 15652348, 18700817
Follows, from another pathway: Mature NOTCH heterodimer traffics to the plasma membrane (in Pre-NOTCH Processing in Golgi)

Members (31): ADAM10, ADAM17, APH1A, APH1B, ARRB1, ARRB2, CNTN1, DLK1, DLL1, DLL4, DNER, DTX1, DTX2, DTX4, ITCH, JAG1, JAG2, MIB1, MIB2, NCSTN, NEURL1, NEURL1B, NOTCH1, NUMB, PSEN1, PSEN2, PSENEN, RPS27A, UBA52, UBB, UBC